# beta-lactamase class C DHA
KEGG ortholog K19100
Symbol: blaDHA
EC: 3.5.2.6

[Pathways]
- beta-Lactam resistance (map01501)

[Functional classification]
- KEGG Orthology (KO) > Brite Hierarchies > Protein families: signaling and cellular processes > Antimicrobial resistance genes
- Enzymes > 3. Hydrolases > 3.5  Acting on carbon-nitrogen bonds, other than peptide bonds > 3.5.2  In cyclic amides > 3.5.2.6  beta-lactamase
- Antimicrobial resistance genes > Gene variants > beta-Lactamase genes > Class C [MT]
- Antimicrobial resistance: KEGG signatures [br01600.html] > Signature KOs for antimicrobial resistance

[Cross-references]
- COG: COG1680
- GO: 0008800

[References]
- Barnaud G et al. Salmonella enteritidis: AmpC plasmid-mediated inducible beta-lactamase (DHA-1) with an ampR gene from Morganella morganii. Antimicrob Agents Chemother 42:2352-8 (1998) PMID:9736562
